Organism: Pseudomonas aeruginosa PAO1
Source: PAMDB

Proteins
P-protein (pheA, PA3166)

Metabolites
Hydrogen ion; Water; Carbon dioxide; alpha-Ketoglutarate; L-glutamate; L-Phenylalanine; chorismate; prephenate; 2-oxo-3-phenylpropanoate

Pathway: L-phenylalanine biosynthesis I (PHESYN)